# Glutamate Metabolism (SMP0000072, PW000003)

Organism: Homo sapiens
Category: Metabolite Pathway / Metabolic

## Reactions and transport
1. NAD + 2 Water + 1-Pyrroline-5-carboxylic acid <=> L-Glutamic acid + NADH; catalysed by Delta-1-pyrroline-5-carboxylate dehydrogenase, mitochondrial (ALDH4A1); EC 1.2.1.88; in Mitochondrion
2. Adenosine triphosphate + L-Glutamic acid + Ammonia => L-Glutamine + Adenosine diphosphate + Phosphate; catalysed by Glutamine synthetase (GLUL); EC 6.3.1.2; in Cytoplasm
3. L-Glutamine + Water => L-Glutamic acid + Ammonia; catalysed by Glutaminase liver isoform, mitochondrial (GLS2); EC 3.5.1.2; in Mitochondrion
4. L-Glutamic acid + NAD + Water => Ammonia + Oxoglutaric acid + NADH; catalysed by Glutamate dehydrogenase 1, mitochondrial (GLUD1); EC 1.4.1.3; in Mitochondrion
5. L-Alanine + Oxoglutaric acid <=> Pyruvic acid + L-Glutamic acid; catalysed by Alanine aminotransferase 1 (GPT); EC 2.6.1.2; in Cytoplasm
6. 5-Phosphoribosylamine + L-Glutamic acid + Pyrophosphate <=> Water + Phosphoribosyl pyrophosphate + L-Glutamine; catalysed by Amidophosphoribosyltransferase (PPAT); EC 2.4.2.14; in Cytoplasm
7. L-Glutamine + Fructose 6-phosphate => Glucosamine 6-phosphate + L-Glutamic acid; catalysed by Glutamine--fructose-6-phosphate aminotransferase (GFPT1); EC 2.6.1.16; in Cytoplasm
8. Acetyl-CoA + Glucosamine 6-phosphate => N-Acetyl-D-Glucosamine 6-Phosphate + Coenzyme A; catalysed by Glucosamine 6-phosphate N-acetyltransferase (GNPNAT1); EC 2.3.1.4; in Cell Membrane
9. L-Glutamic acid => Carbon dioxide + γ-Aminobutyric acid; catalysed by Glutamate decarboxylase 1 (GAD1); EC 4.1.1.15; in Cytoplasm
10. Oxoglutaric acid + γ-Aminobutyric acid <=> L-Glutamic acid + Succinic acid semialdehyde; catalysed by 4-aminobutyrate aminotransferase, mitochondrial (ABAT); in Cytoplasm
11. NAD + Water + Succinic acid semialdehyde => Succinic acid + Hydrogen Ion + NADH; catalysed by Succinate-semialdehyde dehydrogenase, mitochondrial (ALDH5A1); EC 1.2.1.24; in Mitochondrion
12. L-Cysteine + Adenosine triphosphate + L-Glutamic acid => Adenosine diphosphate ribose + γ-Glutamylcysteine + Phosphate; catalysed by Glutamate--cysteine ligase (GCLM, GCLC); EC 6.3.2.2; in Cytoplasm
13. 3 N-Acetyl-D-Glucosamine 6-Phosphate + 3 Adenosine diphosphate ribose => 3 Adenosine triphosphate + 3 Chitin; catalysed by N-acetyl-D-glucosamine kinase (NAGK); EC 2.7.1.59; in Cytoplasm
14. Glycine + Adenosine triphosphate + γ-Glutamylcysteine => Glutathione + Adenosine diphosphate + Phosphate; catalysed by Glutathione synthetase (GSS); EC 6.3.2.3; in Cytoplasm
15. Water + 2 Adenosine triphosphate + L-Glutamine + Carbonic acid => Carbamoyl phosphate + L-Glutamic acid + 2 Adenosine diphosphate + Phosphoric acid; catalysed by CAD protein (CAD); in Cytoplasm
16. tRNA(Gln) + L-Glutamine + Adenosine triphosphate => L-Glutaminyl-tRNA(Gln) + Adenosine monophosphate + Pyrophosphate; catalysed by Glutamine--tRNA ligase (QARS1); EC 6.1.1.18
17. Water + Nicotinic acid adenine dinucleotide + Adenosine triphosphate + L-Glutamine => Adenosine monophosphate + L-Glutamic acid + NAD + Pyrophosphate; in Cytoplasm
18. Water + Adenosine triphosphate + L-Glutamine + Xanthylic acid => Adenosine monophosphate + Guanosine monophosphate + L-Glutamic acid + Pyrophosphate; catalysed by GMP synthase [glutamine-hydrolyzing] (GMPS); EC 6.3.5.2; in Cytoplasm
19. L-Aspartic acid + Oxoglutaric acid <=> L-Glutamic acid + Oxalacetic acid; catalysed by Aspartate aminotransferase, mitochondrial (GOT2); in Cytoplasm
20. Oxoglutaric acid + Adenosine triphosphate + tRNA(Glu) => Adenosine monophosphate + L-Glutamyl-tRNA(Glu) + Pyrophosphate; catalysed by Probable glutamate--tRNA ligase, mitochondrial (EARS2); EC 6.1.1.17; in Cytoplasm
21. Oxidized glutathione + NADPH <=> 2 Glutathione + NADP; catalysed by Glutathione reductase, mitochondrial (GSR); EC 1.8.1.7; in Mitochondrion
22. Carbon dioxide + 2 Adenosine triphosphate + Ammonia + Water => Carbamoyl phosphate + Phosphoric acid + 2 Adenosine diphosphate; catalysed by Carbamoyl-phosphate synthase [ammonia], mitochondrial (CPS1); EC 6.3.4.16; in Mitochondrion

## Linked pathways
Histidine Metabolism (SMP0000044) via L-Glutamic acid; Pyrimidine Metabolism (SMP0000046) via Carbamoyl phosphate; Purine Metabolism (SMP0000050) via 5-Phosphoribosylamine; Urea Cycle (SMP0000059) via L-Glutamic acid; Glutathione Metabolism (SMP0000015) via L-Glutamic acid; Arginine and Proline Metabolism (SMP0000020) via 1-Pyrroline-5-carboxylic acid, γ-Aminobutyric acid

## Proteins
Aspartate aminotransferase, mitochondrial (GOT2, P00505); Delta-1-pyrroline-5-carboxylate dehydrogenase, mitochondrial (ALDH4A1, P30038); Carbamoyl-phosphate synthase [ammonia], mitochondrial (CPS1, P31327); Succinate-semialdehyde dehydrogenase, mitochondrial (ALDH5A1, P51649); 4-aminobutyrate aminotransferase, mitochondrial (ABAT, P80404); Glutamate--cysteine ligase regulatory subunit (GCLM, P48507); Glutamate--cysteine ligase catalytic subunit (GCLC, P48506); Glutamine--tRNA ligase (QARS1, P47897); Glutamate decarboxylase 1 (GAD1, Q99259); Alanine aminotransferase 1 (GPT, P24298); Amidophosphoribosyltransferase (PPAT, Q06203); GMP synthase [glutamine-hydrolyzing] (GMPS, P49915); Glutamine--fructose-6-phosphate aminotransferase [isomerizing] 1 (GFPT1, Q06210); Probable glutamate--tRNA ligase, mitochondrial (EARS2, Q5JPH6); Glutamine synthetase (GLUL, A8YXX4); Glutaminase liver isoform, mitochondrial (GLS2, Q9UI32); Glutamate dehydrogenase 1, mitochondrial (GLUD1, P00367); N-acetyl-D-glucosamine kinase (NAGK, Q9UJ70); Glutathione synthetase (GSS, P48637); CAD protein (CAD, P27708); Glucosamine 6-phosphate N-acetyltransferase (GNPNAT1, Q96EK6); Glutathione reductase, mitochondrial (GSR, P00390)

## Metabolites
1-Pyrroline-5-carboxylic acid; 5-Phosphoribosylamine; Acetyl-CoA; Adenosine diphosphate; Adenosine diphosphate ribose; Adenosine monophosphate; Adenosine triphosphate; Ammonia; Carbamoyl phosphate; Carbon dioxide; Carbonic acid; Chitin; Coenzyme A; Fructose 6-phosphate; Glucosamine 6-phosphate; Glutathione; Glycine; Guanosine monophosphate; Hydrogen Ion; L-Alanine; L-Aspartic acid; L-Cysteine; L-Glutamic acid; L-Glutamine; N-Acetyl-D-Glucosamine 6-Phosphate; NAD; NADH; NADP; NADPH; Nicotinic acid adenine dinucleotide; Oxalacetic acid; Oxidized glutathione; Oxoglutaric acid; Phosphate; Phosphoribosyl pyrophosphate; Phosphoric acid; Pyrophosphate; Pyruvic acid; Succinic acid; Succinic acid semialdehyde; Water; Xanthylic acid; γ-Aminobutyric acid; γ-Glutamylcysteine

## Summary
Glutamate is one of the non-essential amino acids that is produced by the body. Glutamate is precursor for many nucleic acids and proteins in addition to its role in the central nervous system. It is an excitatory neurotransmitter and has a role in neuronal plasticity, affecting memory and learning. Glutamate plays a role in numerous metabolic pathways. Dysfunctional glutamate metabolism may cause disorders such as: gyrate atrophy, hyperammonemia, γ-hydoxybutyric aciduria, hemolytic anemia, and 5-oxoprolinuria.

## References
PMID 26635200, PMID 11181995, PMID 14702039, PMID 10620514, PMID 12444921, PMID 1460020